# Collagen type XI trimer variant 2
Organism: Mus musculus
Complex Portal accession: CPX-2976
Also called: Type XI collagen variant 2
Assembly: Heterotrimer

Form the fibrils of tendon, ligaments and bones, also present in skin. In bones the fibrils are mineralized with calcium hydroxyapatite. Located within heterotypic fibrils and might actually constitute the core of fibrils. May play an important role in fibrillogenesis by controlling lateral growth of collagen II fibrils.

Properties: Triple-helices consisting of about 1000 amino acids per chain forming a coiled coil structure. Each polypeptide forms a left-handed helix in which every third residue, glycine, comes into the center of the superhelix. Propeptides (telopeptides) at both ends of the molecular precursor undergo highly complex fibrillogenesis.

Gene Ontology: collagen type XI trimer (GO:0005592); extracellular matrix structural constituent (GO:0005201); extracellular matrix (GO:0031012)

Components:
- Col5a2 (Collagen alpha-2(V) chain, UniProt Q3U962), 1 copy
- Col11a1 (Collagen alpha-1(XI) chain, UniProt Q61245), 2 copies

Evidence: biological system reconstruction evidence based on inference from background scientific knowledge used in manual assertion (ECO:0005547)
References: PMID 17876790, PMID 1916105